Chorismate biosynthesis in Corynebacterium jeikeium (strain K411)

Class: Metabolic intermediate biosynthesis

Sub-pathway: chorismate from D-erythrose 4-phosphate and phosphoenolpyruvate
Step 2 of 7: 3-dehydroquinate synthase, gene aroB (jk1031), UniProt Q4JVG2, EC 4.2.3.4
  7-phospho-2-dehydro-3-deoxy-D-arabino-heptonate = 3-dehydroquinate + phosphate [RHEA:21968]
  Cofactors: Co(2+), Zn(2+), NAD(+)
  Location: Cytoplasm
  Evidence for the pathway: by sequence model
Step 5 of 7: Shikimate kinase, gene aroK (jk1032), UniProt Q4JVG1, EC 2.7.1.71
  shikimate + ATP = 3-phosphoshikimate + ADP + H(+) [RHEA:13121]
  Cofactors: Mg(2+)
  Location: Cytoplasm
  Function: Catalyzes the specific phosphorylation of the 3-hydroxyl group of shikimic acid using ATP as a cosubstrate.
  Evidence for the pathway: by sequence model
Step 7 of 7: Chorismate synthase, gene aroC (jk1033), UniProt Q4JVG0, EC 4.2.3.5
  5-O-(1-carboxyvinyl)-3-phosphoshikimate = chorismate + phosphate [RHEA:21020]
  Cofactors: FMNH2
  Evidence for the pathway: by sequence model
